Left side:
- 1,2-dihexanoyl-sn-glycero-3-phosphoethanolamine [1,2-dihexanoyl-sn-glycero-3-phosphoethanolamine zwitterion]: CHEBI:138216; formula C17H34NO8P, charge 0; SMILES CCCCCC(=O)OC[C@H](COP(=O)([O-])OCC[NH3+])OC(=O)CCCCC
- 1,2-diheptanoyl-sn-glycero-3-phosphocholine: CHEBI:138195; formula C22H44NO8P, charge 0; SMILES CCCCCCC(=O)OC[C@H](COP(=O)([O-])OCC[N+](C)(C)C)OC(=O)CCCCCC
Right side:
- 1-heptanoyl-2-hexanoyl-sn-glycero-3-phosphoethanolamine [1-heptanoyl-2-hexanoyl-sn-glycero-3-phosphoethanolamine zwitterion]: CHEBI:138217; formula C18H36NO8P, charge 0; SMILES CCCCCCC(=O)OC[C@H](COP(=O)([O-])OCC[NH3+])OC(=O)CCCCC
- 1-hexanoyl-2-heptanoyl-sn-glycero-3-phosphocholine: CHEBI:138197; formula C21H42NO8P, charge 0; SMILES CCCCCCC(=O)O[C@H](COC(=O)CCCCC)COP(=O)([O-])OCC[N+](C)(C)C
Reaction SMILES (left to right): CCCCCC(=O)OC[C@H](COP(=O)([O-])OCC[NH3+])OC(=O)CCCCC.CCCCCCC(=O)OC[C@H](COP(=O)([O-])OCC[N+](C)(C)C)OC(=O)CCCCCC>>CCCCCCC(=O)OC[C@H](COP(=O)([O-])OCC[NH3+])OC(=O)CCCCC.CCCCCCC(=O)O[C@H](COC(=O)CCCCC)COP(=O)([O-])OCC[N+](C)(C)C
Status: approved, chemically balanced.

Enzymes curated in Swiss-Prot (1 proteins, 1 organisms):
- Homo sapiens (Human): PLAAT2, Phospholipase A and acyltransferase 2 (Q9NWW9; physiological direction left-to-right; experimental; PMID:22605381)

Literature: PMID:22605381

These participants make up RHEA:54492: 1,2-dihexanoyl-sn-glycero-3-phosphoethanolamine + 1,2-diheptanoyl-sn-glycero-3-phosphocholine = 1-heptanoyl-2-hexanoyl-sn-glycero-3-phosphoethanolamine + 1-hexanoyl-2-heptanoyl-sn-glycero-3-phosphocholine
